Estrogen receptor alpha inactivation leads to Decrease, Fatty acid beta-oxidation
Key event relationship 2929, AOP-Wiki
Upstream event: Estrogen receptor alpha inactivation
Downstream event: Decrease, Fatty acid beta-oxidation

Part of:
- ERa inactivation alters mitochondrial functions and insulin signalling in skeletal muscle and leads to insulin resistance and metabolic syndrome (AOP 497)